EC 3.2.1.50: alpha-N-acetylglucosaminidase (BRENDA) (part 2 of 2)
Reaction: (GlcNAcalpha(1-4))n + H2O = (GlcNAcalpha(1-4))n-1 + 2-(acetylamino)-2-deoxy-beta-D-glucopyranose

Fu, H.; DiRosario, J.; Kang, L.; Muenzer, J.; McCarty, D.M. Restoration of central nervous system alpha-N-acetylglucosaminidase activity and therapeutic benefits in mucopolysaccharidosis IIIB mice by a single intracisternal recombinant adeno-associated viral type 2 vector delivery (2010), J. Gene Med., 12, 624-633.
Organisms: Homo sapiens
Protein: NAGLU (P54802)
Variants: expression of human NaGlu in the central nervous system of mucopolysaccharidosis IIIB mice by an i.c. injection approach
Application: medicine (expression of human NaGlu in the central nervous system of mucopolysaccharidosis IIIB mice by an i.c. injection approach. The treatment slows the disease progression by mediating widespread recombinant NaGlu expression in the central nervous system, resulting in the reduction of brain lysosomal storage pathology, significantly improved cognitive function and prolonged survival. The therapeutic benefit of i.c. recombinant adeno-associated viral vector delivery is dose-dependent and can be attribute solely to the central nervous system transduction because the procedure does not lead to detectable transduction in somatic tissues)
Names used: NAGLU

Shimada, Y.; Watanabe, Y.; Wakinaka, T.; Funeno, Y.; Kubota, M.; Chaiwangsri, T.; Kurihara, S.; Yamamoto, K.; Katayama, T.; Ashida, H. alpha-N-acetylglucosaminidase from Bifidobacterium bifidum specifically hydrolyzes alpha-linked N-acetylglucosamine at nonreducing terminus of O-glycan on gastric mucin (2015), Appl. Microbiol. Biotechnol., 99, 3941-3948 .
Organisms: Bifidobacterium bifidum
Substrates and products: 4-methylumbelliferyl 4-O-N-acetyl-alpha-D-glucosaminyl-beta-D-galactoside + H2O -> N-acetyl-alpha-D-glucosamine + 4-methylumbelliferyl beta-D-galactosaminide; 4-methylumbelliferyl 6-O-N-acetyl-alpha-D-glucosaminyl-beta-D-galactoside + H2O -> N-acetyl-alpha-D-glucosamine + 4-methylumbelliferyl beta-D-galactosaminide (slow reaction); 4-methylumbelliferyl N-acetyl-alpha-D-glucosaminide + H2O -> 4-methylumbelliferone + N-acetyl-alpha-D-glucosamine (efficient substrate); 4-nitrophenyl N-acetyl-alpha-D-glucosaminide + H2O -> 4-nitrophenol + N-acetyl-alpha-D-glucosamine (slow reaction); no activity with 4-nitrophenyl N-acetyl-beta-D-glucosaminide, 4-nitrophenyl N-acetyl-alpha-D-galactosaminide, 4-nitrophenyl N-acetyl-beta-D-galactosaminide, 4-nitrophenyl alpha-D-glucosaminide, 4-nitrophenyl beta-D-glucosaminide, 4-nitrophenyl alpha-D-galactosaminide, 4-nitrophenyl beta-D-galactosaminide, 4-nitrophenyl alpha-D-fucosaminide, 4-nitrophenyl beta-D-fucosaminide, 4-nitrophenyl alpha-D-mannosaminide, 4-nitrophenyl beta-D-mannosaminide, 4-nitrophenyl alpha-D-xylosaminide, and 4-nitrophenyl beta-D-xylosaminide. Alpha1,2- and alpha1,3-linked N-acetyl-alpha-D-glucosaminides are resistant to this enzyme; porcine gastric mucin + H2O -> N-acetyl-alpha-D-glucosamine + ? (the enzyme specifically hydrolyzes alpha-linked N-acetylglucosamine at nonreducing terminus of O-glycan on gastric mucin)
Metals and ions: Ca2+, Mg2+, Zn2+, Mn2+, Ni2+, and Co2+, do not affect enzyme activity at 5 mM
Inhibitors (-): Cu2+ (5 mM Cu2+ reduces the activity to 10%)
Function: physiological function (the enzyme is important for assimilation of gastroduodenal mucin by Bacillus bifidum and also applicable to production of prebiotic oligosaccharides from porcine gastric mucin)
Localisation: extracellular; membrane (a membrane-anchored extracellular enzyme)
Subunits: x * 200000, SDS-PAGE; x * 212000, calculated from amino acid sequence
pH optimum: 5.5
pH range: 4-6.5 (more than 80 % activity is detected between pH 4.0 and 6.5)
Temperature optimum: 50 °C
pH stability: 5-9.5 (the enzyme is stable between pH 5.0 and 9.5)
Thermal stability: 40 °C (the enzyme is stable up to 40°C)
Cloning: expressed in Escherichia coli BL21(lambdaDE3) cells
Purification: HisTrap column chromatography, and Superdex 200 gel filtration
Names used: AgnB

Birrane, G.; Dassier, A.L.; Romashko, A.; Lundberg, D.; Holmes, K.; Cottle, T.; Norton, A.W.; Zhang, B.; Concino, M.F.; Meiyappan, M. Structural characterization of the alpha-N-acetylglucosaminidase, a key enzyme in the pathogenesis of Sanfilippo syndrome B (2019), J. Struct. Biol., 205, 65-71 .
Organisms: Homo sapiens
Protein: NAGLU (P54802)
Substrates and products: 4-methylumbelliferyl N-acetyl-alpha-D-glucosaminide + H2O -> 4-methylumbelliferone + N-acetyl-alpha-D-glucosamine
Function: malfunction alpha-N-acetylglucosaminidase is a key enzyme in the pathogenesis of Sanfilippo syndrome B
Source tissue: HT-1080 cell
Post-translational modification: glycoprotein the enzyme has 6 putative N-glycosylation sites at N261, N272, N435, N503, N526 and N532
Subunits: homotrimer x-ray crystallography
Crystal structure: sitting drop vapor diffusion method, using 0.01 M nickel chloride, 0.1M Tris (pH 8.5), 1.0 M lithium sulfate
Purification: butyl-Sepharose 4 column chromatography and Q-Sepharose column chromatography
Names used: alpha-acetylglucosaminidase; NAG

Yogalingam, G.; Luu, A.R.; Prill, H.; Lo, M.J.; Yip, B.; Holtzinger, J.; Christianson, T.; Aoyagi-Scharber, M.; Lawrence, R.; Crawford, B.E.; LeBowitz, J.H. BMN 250, a fusion of lysosomal alpha-N-acetylglucosaminidase with IGF2, exhibits different patterns of cellular uptake into critical cell types of Sanfilippo syndrome B disease pathogenesis (2019), PLoS ONE, 14, e0207836 .
Organisms: Homo sapiens
Protein: NAGLU (P54802)
Substrates and products: 4-methylumbelliferyl N-acetyl-alpha-D-glucosaminide + H2O -> 4-methylumbelliferone + N-acetyl-alpha-D-glucosamine
Function: malfunction (enzyme mutations cause the Sanfilippo B syndrome which leads to severe neurodegenerative disease and early death)
Localisation: lysosome
Source tissue: microglia
Cloning: expressed in CHO cells
Application: medicine (a minimum threshold of about 20% of wild type residual enzyme activity levels is required to completely prevent accumulation of heparan sulfate in Sanfilippo syndrome type B patient fibroblasts. BMN 250 cellular uptake under very limiting and transient exposure conditions occurs in sufficient amounts to reach this threshold)
Names used: BMN 250 (tralesinidase alfa, a fusion protein of lysosomal alpha-N-acetylglucosaminidase with insulin-like growth factor 2); NAGLU